Organism: Homo sapiens
Source: CollecTRI2
Regulator class: candidate transcription cofactor
Content: signed links from curated resources and from text mining of abstracts (ExTRI2); counts in brackets are statements of an increase or a decrease

Activated targets (3):
- ARRB1 (arrestin beta 1): ExTRI2; PMID 20592809
- CDK2 (cyclin dependent kinase 2): ExTRI2; PMID 22906975
- E2F1 (E2F transcription factor 1): ExTRI2; PMID 22906975

Repressed targets (2):
- ATM (ATM serine/threonine kinase): ExTRI2; PMID 16055714
- ATR (ATR checkpoint kinase): ExTRI2; PMID 16055714

Targets with no sign in the literature, given a positive sign by the database's default rules (6):
- PIK3CA (phosphatidylinositol-4,5-bisphosphate 3-kinase catalytic subunit alpha): ExTRI2; PMID 33600463
- RAD21 (RAD21 cohesin complex component): ExTRI2; PMID 22751501
- TSNAX (translin associated factor X): ExTRI2; PMID 16055714
- RPA1 (replication protein A1): ExTRI2; PMID 32402281
- TOP1 (DNA topoisomerase I): ExTRI2; PMID 18846224
- RAD52 (RAD52 DNA repair protein): ExTRI2; PMID 32402281

Regulator: NSMCE2 (NSE2 SUMO ligase component of SMC5/6 complex)
